Organism: Schizosaccharomyces pombe
Source: Gene Ontology annotations (PomBase)

Repressed targets (1):
- mpg1 (SPCC1906.01), mannose-1-phosphate guanyltransferase Mpg1: target of enzyme inhibitor activity, sequence similarity

Protein: mpg2
Regulator gene: SPBC13G1.02, mannose-1-phosphate guanyltransferase
